# methionine synthase / methylenetetrahydrofolate reductase (NADH)
KEGG ortholog K24042
Symbol: yitJ
EC: 2.1.1.13, 1.5.1.54

Reactions catalysed
* 5-Methyltetrahydrofolate + L-Homocysteine <=> Tetrahydrofolate + L-Methionine (R00946)
* 5-Methyltetrahydrofolate + NAD+ <=> 5,10-Methylenetetrahydrofolate + NADH + H+ (R07168)
* Selenohomocysteine + 5-Methyltetrahydropteroyltri-L-glutamate <=> L-Selenomethionine + Tetrahydropteroyltri-L-glutamate (R09365)

Pathways
* Cysteine and methionine metabolism (map00270)
* Selenocompound metabolism (map00450)
* One carbon pool by folate (map00670)
* Metabolic pathways (map01100)
* Biosynthesis of secondary metabolites (map01110)
* Microbial metabolism in diverse environments (map01120)
* Biosynthesis of amino acids (map01230)

Modules
* Methionine biosynthesis, aspartate => homoserine => methionine (M00017)

Functional classification
* Enzymes > 1. Oxidoreductases > 1.5  Acting on the CH-NH group of donors > 1.5.1  With NAD+ or NADP+ as acceptor > 1.5.1.54  methylenetetrahydrofolate reductase (NADH)
* Enzymes > 2. Transferases > 2.1  Transferring one-carbon groups > 2.1.1  Methyltransferases > 2.1.1.13  methionine synthase

Genes in model organisms
* Bacillus subtilis subsp. subtilis 168: yitJ

Cross-references
* COG: COG0646 COG0685
* GO: 0008705 0106312

References
* Grundy FJ and Henkin TM. The S box regulon: a new global transcription termination control system for methionine and cysteine biosynthesis genes in gram-positive bacteria. Mol Microbiol 30:737-49 (1998) doi:10.1046/j.1365-2958.1998.01105.x
